Cisplatin (part 25 of 34)
Homo sapiens, Comparative Toxicogenomics Database, MeSH D002945

- XPA mRNA results in decreased susceptibility to Cisplatin (PMID 15882455)
- XPA protein results in decreased susceptibility to Cisplatin (PMID 21324906)
- Cisplatin inhibits the reaction [Piroxicam results in decreased expression of XPC mRNA] (PMID 21858171)
- sodium arsenite inhibits the reaction [Cisplatin results in increased expression of XPC protein] (PMID 21696631, 22331493)
- [sodium arsenite results in decreased expression of XPC protein] which results in increased susceptibility to Cisplatin (PMID 22331493)
- XPC protein affects the susceptibility to Cisplatin (PMID 22331493)
- XPC protein results in decreased susceptibility to Cisplatin (PMID 21327329)
- XPC protein results in increased susceptibility to Cisplatin (PMID 21324906)
- [Cisplatin results in decreased susceptibility to Cisplatin] which results in increased expression of XRCC1 mRNA (PMID 30871063)
- XRCC1 mRNA results in decreased susceptibility to Cisplatin (PMID 15882455)
- XRCC1 protein affects the susceptibility to [Fluorouracil co-treated with Leucovorin co-treated with Cisplatin] (PMID 22452940)
- XRCC1 protein results in decreased susceptibility to Cisplatin (PMID 19853026)
- [Cisplatin results in decreased susceptibility to Cisplatin] which results in increased expression of XRCC2 mRNA (PMID 30871063)
- XRCC3 gene polymorphism affects the susceptibility to [Cisplatin co-treated with Fluorouracil] (PMID 21347786)
- [Cisplatin co-treated with selenocystine] results in decreased expression of XRCC4 protein (PMID 39461470)
- Cisplatin promotes the reaction [selenocystine results in decreased expression of XRCC4 protein] (PMID 39461470)
- selenocystine promotes the reaction [Cisplatin results in decreased expression of XRCC4 protein] (PMID 39461470)
- XRCC4 results in decreased susceptibility to Cisplatin (PMID 21785230)
- XRCC5 mRNA results in increased susceptibility to [Fluorouracil co-treated with Cisplatin] (PMID 18546291)
- selenocystine promotes the reaction [Cisplatin results in decreased expression of XRCC6 protein] (PMID 39461470)
- XRCC6 mRNA results in increased susceptibility to [Fluorouracil co-treated with Cisplatin] (PMID 18546291)
- XRCC6 protein results in increased susceptibility to [Fluorouracil co-treated with Cisplatin] (PMID 18546291)
- [Cisplatin co-treated with jinfukang] results in decreased expression of XRN1 mRNA (PMID 27392435)
- [Cisplatin co-treated with jinfukang] results in decreased expression of XYLT1 mRNA (PMID 27392435)
- [Cisplatin co-treated with jinfukang] results in increased expression of XYLT2 mRNA (PMID 27392435)
- [Cisplatin co-treated with jinfukang] results in decreased expression of YAF2 mRNA (PMID 27392435)
- [Cisplatin co-treated with 2,5,7,8-tetramethyl-2R-(4R,8R,12-trimethyltridecyl)chroman-6-yloxy acetic acid] results in decreased phosphorylation of and affects the localization of YAP1 protein (PMID 21214929)
- Wortmannin promotes the reaction [Cisplatin results in increased expression of YAP1 protein modified form] (PMID 21214929)
- YAP1 protein results in increased susceptibility to Cisplatin (PMID 20729916)
- YAP1 results in decreased susceptibility to Cisplatin (PMID 20947521)
- YARS1 protein affects the susceptibility to Cisplatin (PMID 16217747)
- YBX1 protein results in decreased susceptibility to Cisplatin (PMID 21466612)
- [Piroxicam co-treated with Cisplatin] results in decreased expression of YBX3 mRNA (PMID 21858171)
- [Cisplatin co-treated with jinfukang] results in increased expression of YIF1A mRNA (PMID 27392435)
- [Cisplatin co-treated with jinfukang] results in increased expression of YPEL2 mRNA (PMID 27392435)
- [Cisplatin co-treated with jinfukang] results in increased expression of YPEL3 mRNA (PMID 27392435)
- [Cisplatin co-treated with jinfukang] results in decreased expression of YRDC mRNA (PMID 27392435)
- [Cisplatin co-treated with jinfukang] results in decreased expression of YTHDC1 mRNA (PMID 27392435)
- [Cisplatin co-treated with jinfukang] results in decreased expression of YWHAZ mRNA (PMID 27392435)
- YY1 affects the susceptibility to Cisplatin (PMID 39368342)
- [Cisplatin co-treated with jinfukang] results in decreased expression of ZBTB10 mRNA (PMID 27392435)
- [Cisplatin co-treated with jinfukang] results in increased expression of ZBTB16 mRNA (PMID 27392435)
- [Cisplatin co-treated with jinfukang] results in decreased expression of ZBTB20 mRNA (PMID 27392435)
- [Cisplatin co-treated with jinfukang] results in increased expression of ZBTB26 mRNA (PMID 27392435)
- [Cisplatin co-treated with jinfukang] results in increased expression of ZBTB32 mRNA (PMID 27392435)
- [Cisplatin co-treated with jinfukang] results in increased expression of ZBTB42 mRNA (PMID 27392435)
- [Cisplatin co-treated with jinfukang] results in decreased expression of ZC3H12B mRNA (PMID 27392435)
- [Cisplatin co-treated with jinfukang] results in increased expression of ZC3HAV1 mRNA (PMID 27392435)
- [Cisplatin co-treated with jinfukang] results in increased expression of ZDHHC12 mRNA (PMID 27392435)
- [Cisplatin co-treated with jinfukang] results in decreased expression of ZDHHC14 mRNA (PMID 27392435)
- [Cisplatin co-treated with jinfukang] results in increased expression of ZDHHC22 mRNA (PMID 27392435)
- [Cisplatin co-treated with jinfukang] results in increased expression of ZDHHC4 mRNA (PMID 27392435)
- [Cisplatin co-treated with jinfukang] results in increased expression of ZDHHC8 mRNA (PMID 27392435)
- [Cisplatin co-treated with jinfukang] results in increased expression of ZDHHC9 mRNA (PMID 27392435)
- Cisplatin promotes the reaction [jinfukang results in decreased expression of ZEB2 mRNA] (PMID 27392435)
- [Cisplatin results in decreased susceptibility to Cisplatin] which results in increased expression of ZEB2 mRNA (PMID 30871063)
- jinfukang promotes the reaction [Cisplatin results in decreased expression of ZEB2 mRNA] (PMID 27392435)
- [Cisplatin co-treated with jinfukang] results in decreased expression of ZFAND3 mRNA (PMID 27392435)
- [Cisplatin co-treated with jinfukang] results in decreased expression of ZFAS1 mRNA (PMID 27392435)
- [Cisplatin co-treated with jinfukang] results in decreased expression of ZFAT mRNA (PMID 27392435)
- [Cisplatin co-treated with jinfukang] results in decreased expression of ZFAT-AS1 mRNA (PMID 27392435)
- [Cisplatin co-treated with jinfukang] results in decreased expression of ZFHX4 mRNA (PMID 27392435)
- [Cisplatin co-treated with jinfukang] results in increased expression of ZFP14 mRNA (PMID 27392435)
- ZFP36 protein affects the susceptibility to Cisplatin (PMID 34656559)
- [Cisplatin co-treated with jinfukang] results in decreased expression of ZFP36L1 mRNA (PMID 27392435)
- ZFP36L1 protein results in increased susceptibility to Cisplatin (PMID 15880358)
- [Piroxicam co-treated with Cisplatin] results in increased expression of ZFP36L2 mRNA (PMID 21858171)
- ZFP36L2 protein affects the susceptibility to Cisplatin (PMID 16217747)
- [Cisplatin co-treated with jinfukang] results in increased expression of ZFP64 mRNA (PMID 27392435)
- [Cisplatin co-treated with jinfukang] results in increased expression of ZFP90 mRNA (PMID 27392435)
- [Cisplatin co-treated with jinfukang] results in increased expression of ZFYVE28 mRNA (PMID 27392435)
- [Cisplatin co-treated with jinfukang] results in decreased expression of ZHX2 mRNA (PMID 27392435)
- [Cisplatin co-treated with Panobinostat] affects the expression of ZIC1 mRNA (PMID 21791302)
- ZKSCAN8 protein affects the susceptibility to Cisplatin (PMID 16217747)
- [Piroxicam co-treated with Cisplatin] results in increased expression of ZMAT3 mRNA (PMID 21858171)
- [Cisplatin co-treated with jinfukang] results in increased expression of ZMIZ1-AS1 mRNA (PMID 27392435)
- [Cisplatin co-treated with jinfukang] results in increased expression of ZMYM3 mRNA (PMID 27392435)
- [Cisplatin co-treated with jinfukang] results in decreased expression of ZMYM4 mRNA (PMID 27392435)
- [Cisplatin co-treated with jinfukang] results in decreased expression of ZMYM5 mRNA (PMID 27392435)
- [Cisplatin co-treated with jinfukang] results in increased expression of ZMYND8 mRNA (PMID 27392435)
- [Cisplatin co-treated with jinfukang] results in increased expression of ZNF114 mRNA (PMID 27392435)
- [Cisplatin co-treated with jinfukang] results in decreased expression of ZNF136 mRNA (PMID 27392435)
- [Cisplatin co-treated with jinfukang] results in decreased expression of ZNF143 mRNA (PMID 27392435)
- [Cisplatin co-treated with jinfukang] results in increased expression of ZNF18 mRNA (PMID 27392435)
- [Cisplatin co-treated with jinfukang] results in decreased expression of ZNF185 mRNA (PMID 27392435)
- [Cisplatin co-treated with jinfukang] results in increased expression of ZNF205-AS1 mRNA (PMID 27392435)
- [Cisplatin co-treated with jinfukang] results in decreased expression of ZNF207 mRNA (PMID 27392435)
- [Cisplatin co-treated with jinfukang] results in decreased expression of ZNF214 mRNA (PMID 27392435)
- [Cisplatin co-treated with jinfukang] results in increased expression of ZNF248 mRNA (PMID 27392435)
- [Cisplatin co-treated with jinfukang] results in decreased expression of ZNF264 mRNA (PMID 27392435)
- [Piroxicam co-treated with Cisplatin] results in decreased expression of ZNF274 mRNA (PMID 21858171)
- [Cisplatin co-treated with jinfukang] results in increased expression of ZNF280A mRNA (PMID 27392435)
- [Cisplatin co-treated with jinfukang] results in increased expression of ZNF30 mRNA (PMID 27392435)
- [Cisplatin co-treated with jinfukang] results in increased expression of ZNF32 mRNA (PMID 27392435)
- [Cisplatin co-treated with jinfukang] results in increased expression of ZNF33B mRNA (PMID 27392435)
- [Cisplatin co-treated with jinfukang] results in decreased expression of ZNF350 mRNA (PMID 27392435)
- [Cisplatin co-treated with jinfukang] results in increased expression of ZNF385A mRNA (PMID 27392435)
- [Cisplatin co-treated with jinfukang] results in decreased expression of ZNF385C mRNA (PMID 27392435)
- [Cisplatin co-treated with jinfukang] results in increased expression of ZNF414 mRNA (PMID 27392435)
- [Cisplatin co-treated with jinfukang] results in decreased expression of ZNF426 mRNA (PMID 27392435)
- [Cisplatin co-treated with jinfukang] results in decreased expression of ZNF431 mRNA (PMID 27392435)
- [Cisplatin co-treated with jinfukang] results in decreased expression of ZNF432 mRNA (PMID 27392435)
- [Cisplatin co-treated with jinfukang] results in increased expression of ZNF436-AS1 mRNA (PMID 27392435)
- [Cisplatin co-treated with jinfukang] results in decreased expression of ZNF438 mRNA (PMID 27392435)
- [Cisplatin co-treated with jinfukang] results in decreased expression of ZNF460 mRNA (PMID 27392435)
- [Cisplatin co-treated with jinfukang] results in decreased expression of ZNF461 mRNA (PMID 27392435)
- [Cisplatin co-treated with jinfukang] results in decreased expression of ZNF462 mRNA (PMID 27392435)
- [Cisplatin co-treated with jinfukang] results in decreased expression of ZNF474 mRNA (PMID 27392435)
- [Cisplatin co-treated with jinfukang] results in increased expression of ZNF483 mRNA (PMID 27392435)
- [Cisplatin co-treated with jinfukang] results in increased expression of ZNF488 mRNA (PMID 27392435)
- [Cisplatin co-treated with jinfukang] results in increased expression of ZNF500 mRNA (PMID 27392435)
- [Cisplatin co-treated with jinfukang] results in increased expression of ZNF506 mRNA (PMID 27392435)
- [Cisplatin co-treated with jinfukang] results in increased expression of ZNF512 mRNA (PMID 27392435)
- [Cisplatin co-treated with jinfukang] results in increased expression of ZNF524 mRNA (PMID 27392435)
- [Cisplatin co-treated with jinfukang] results in increased expression of ZNF540 mRNA (PMID 27392435)
- [Cisplatin co-treated with jinfukang] results in decreased expression of ZNF542P mRNA (PMID 27392435)
- [Cisplatin co-treated with jinfukang] results in decreased expression of ZNF543 mRNA (PMID 27392435)
- [Cisplatin co-treated with jinfukang] results in decreased expression of ZNF557 mRNA (PMID 27392435)
- [Cisplatin co-treated with jinfukang] results in increased expression of ZNF561-AS1 mRNA (PMID 27392435)
- [Cisplatin co-treated with jinfukang] results in decreased expression of ZNF562 mRNA (PMID 27392435)
- [Cisplatin co-treated with jinfukang] results in decreased expression of ZNF570 mRNA (PMID 27392435)
- [Cisplatin co-treated with jinfukang] results in increased expression of ZNF575 mRNA (PMID 27392435)
- [Cisplatin co-treated with jinfukang] results in decreased expression of ZNF582 mRNA (PMID 27392435)
- [Cisplatin co-treated with jinfukang] results in decreased expression of ZNF585A mRNA (PMID 27392435)
- [Cisplatin co-treated with jinfukang] results in increased expression of ZNF589 mRNA (PMID 27392435)
- [Cisplatin co-treated with jinfukang] results in decreased expression of ZNF608 mRNA (PMID 27392435)
- ZNF609 modified form results in decreased susceptibility to Cisplatin (PMID 35567596)
- [Cisplatin co-treated with jinfukang] results in decreased expression of ZNF616 mRNA (PMID 27392435)
- [Cisplatin co-treated with jinfukang] results in decreased expression of ZNF627 mRNA (PMID 27392435)
- [Cisplatin co-treated with jinfukang] results in increased expression of ZNF643 mRNA (PMID 27392435)
- [Cisplatin co-treated with jinfukang] results in decreased expression of ZNF644 mRNA (PMID 27392435)
- [Cisplatin co-treated with jinfukang] results in decreased expression of ZNF669 mRNA (PMID 27392435)
- [Cisplatin co-treated with jinfukang] results in decreased expression of ZNF670 mRNA (PMID 27392435)
- [Cisplatin co-treated with jinfukang] results in decreased expression of ZNF678 mRNA (PMID 27392435)
- [Cisplatin co-treated with jinfukang] results in increased expression of ZNF688 mRNA (PMID 27392435)
- [Cisplatin co-treated with jinfukang] results in increased expression of ZNF692 mRNA (PMID 27392435)
- [Cisplatin co-treated with jinfukang] results in decreased expression of ZNF699 mRNA (PMID 27392435)
- [Cisplatin co-treated with jinfukang] results in increased expression of ZNF703 mRNA (PMID 27392435)
- [Cisplatin co-treated with jinfukang] results in decreased expression of ZNF704 mRNA (PMID 27392435)
- [Cisplatin co-treated with jinfukang] results in decreased expression of ZNF721 mRNA (PMID 27392435)
- [Cisplatin co-treated with jinfukang] results in increased expression of ZNF74 mRNA (PMID 27392435)
- [Cisplatin co-treated with jinfukang] results in increased expression of ZNF774 mRNA (PMID 27392435)
- [Cisplatin co-treated with jinfukang] results in decreased expression of ZNF776 mRNA (PMID 27392435)
- [Cisplatin co-treated with jinfukang] results in decreased expression of ZNF791 mRNA (PMID 27392435)
- [Cisplatin co-treated with jinfukang] results in increased expression of ZNF792 mRNA (PMID 27392435)
- [Cisplatin co-treated with jinfukang] results in increased expression of ZNF815P mRNA (PMID 27392435)
- [Cisplatin co-treated with jinfukang] results in decreased expression of ZNF827 mRNA (PMID 27392435)
- [Cisplatin co-treated with jinfukang] results in decreased expression of ZNF841 mRNA (PMID 27392435)
- [Cisplatin co-treated with jinfukang] results in increased expression of ZNF846 mRNA (PMID 27392435)
- [Cisplatin co-treated with jinfukang] results in decreased expression of ZNF853 mRNA (PMID 27392435)
- [Cisplatin co-treated with jinfukang] results in increased expression of ZNF883 mRNA (PMID 27392435)
- ZNF93 protein results in decreased susceptibility to Cisplatin (PMID 19742314)
- [Cisplatin co-treated with jinfukang] results in decreased expression of ZNHIT6 mRNA (PMID 27392435)
- [Cisplatin co-treated with jinfukang] results in decreased expression of ZRANB3 mRNA (PMID 27392435)
- [Cisplatin co-treated with jinfukang] results in decreased expression of ZSCAN12 mRNA (PMID 27392435)
- [Cisplatin co-treated with jinfukang] results in decreased expression of ZSCAN31 mRNA (PMID 27392435)
- [Cisplatin co-treated with jinfukang] results in decreased expression of ZSCAN5A mRNA (PMID 27392435)
- [Cisplatin co-treated with jinfukang] results in decreased expression of ZSWIM5 mRNA (PMID 27392435)
- [Cisplatin co-treated with jinfukang] results in decreased expression of ZSWIM6 mRNA (PMID 27392435)
- [Cisplatin co-treated with jinfukang] results in decreased expression of ZUP1 mRNA (PMID 27392435)
- [Cisplatin co-treated with jinfukang] results in increased expression of ZWINT mRNA (PMID 27392435)
- [Cisplatin co-treated with jinfukang] results in decreased expression of ZYX mRNA (PMID 27392435)
- ZYX protein results in decreased susceptibility to Cisplatin (PMID 21291860)
- Cisplatin promotes the reaction [jinfukang results in decreased expression of ZZEF1 mRNA] (PMID 27392435)
- jinfukang promotes the reaction [Cisplatin results in decreased expression of ZZEF1 mRNA] (PMID 27392435)

Effects on cell and tissue processes:
- Acetylcysteine inhibits the reaction [[Arsenic Trioxide co-treated with Cisplatin] results in increased activation of cysteine-type endopeptidase activity involved in apoptotic process], in K562 Cells (PMID 29944906)
- [Arsenic Trioxide co-treated with Cisplatin] results in increased activation of cysteine-type endopeptidase activity involved in apoptotic process, in Blood, Cell Line, Tumor (PMID 29944906)
- [Arsenic Trioxide co-treated with Cisplatin] results in increased activation of cysteine-type endopeptidase activity involved in apoptotic process, in K562 Cells (PMID 29944906)
- Cisplatin results in increased activation of cysteine-type endopeptidase activity involved in apoptotic process by cytochrome c, in Cell Line, Tumor (PMID 22285227)
- [Cisplatin results in increased apoptotic process] which results in increased apoptotic body, in Colon, Cell Line, Tumor (PMID 39053794)
- Ropivacaine promotes the reaction [[Cisplatin results in increased apoptotic process] which results in increased apoptotic body], in Colon, Cell Line, Tumor (PMID 39053794)
- Carbidopa inhibits the reaction [Cisplatin results in increased apoptotic chromosome condensation], in Kidney Tubules, Proximal, Cell Line, Intracellular Space (PMID 34560070)
- Cisplatin results in increased apoptotic chromosome condensation, in Kidney Tubules, Proximal, Cell Line, Intracellular Space (PMID 34560070)
- Clorgyline inhibits the reaction [Cisplatin results in increased apoptotic chromosome condensation], in Kidney Tubules, Proximal, Cell Line, Intracellular Space (PMID 34560070)
- [sarpogrelate co-treated with Carbidopa] inhibits the reaction [Cisplatin results in increased apoptotic chromosome condensation], in Kidney Tubules, Proximal, Cell Line, Intracellular Space (PMID 34560070)
- sarpogrelate inhibits the reaction [Cisplatin results in increased apoptotic chromosome condensation], in Kidney Tubules, Proximal, Cell Line, Intracellular Space (PMID 34560070)
- [Bortezomib co-treated with Cisplatin] results in increased apoptotic DNA fragmentation, in Pancreas, Cell Line, Tumor (PMID 16357177)
- [Cisplatin co-treated with Etoposide] results in increased apoptotic DNA fragmentation, in Lung, Cell Line, Tumor (PMID 18676776)
- [Cisplatin co-treated with FASLG protein] results in increased apoptotic DNA fragmentation, in Epithelium, Cell Line, Tumor (PMID 17574045)
- [Cisplatin co-treated with Nifedipine] results in increased apoptotic DNA fragmentation, in Cell Line, Tumor (PMID 7841041, 7861226)
- Cisplatin promotes the reaction [Paclitaxel results in increased apoptotic DNA fragmentation], in Cell Line, Tumor (PMID 12709826)
- Cisplatin results in increased apoptotic DNA fragmentation, in HL-60 Cells (PMID 7728769)
- Cisplatin results in increased apoptotic DNA fragmentation, in Lung, Cell Line, Tumor (PMID 18676776)
- Cisplatin results in increased apoptotic DNA fragmentation, in Cell Line, Tumor (PMID 11592233, 12709826)
- Cisplatin results in increased apoptotic DNA fragmentation, in Ovary, Cell Line, Tumor (PMID 17320769)
- Cisplatin results in increased apoptotic DNA fragmentation, in Pancreas, Cell Line, Tumor (PMID 16357177)
- Cisplatin results in increased apoptotic DNA fragmentation, in HeLa Cells (PMID 10665656)
- Cisplatin results in increased apoptotic DNA fragmentation, in Liver, Cell Line, Tumor (PMID 17399942)
- Cisplatin results in increased apoptotic DNA fragmentation, in Mouth, Cell Line, Tumor (PMID 18383853)
- Nicotine inhibits the reaction [[Cisplatin co-treated with Etoposide] results in increased apoptotic DNA fragmentation], in Lung, Cell Line, Tumor (PMID 18676776)
- Nicotine inhibits the reaction [Cisplatin results in increased apoptotic DNA fragmentation], in Lung, Cell Line, Tumor (PMID 18676776)
- Nicotine inhibits the reaction [Cisplatin results in increased apoptotic DNA fragmentation], in Cell Line, Tumor (PMID 11592233)
- Paclitaxel promotes the reaction [Cisplatin results in increased apoptotic DNA fragmentation], in Cell Line, Tumor (PMID 12709826)
- Sirolimus promotes the reaction [Cisplatin results in increased apoptotic DNA fragmentation], in HL-60 Cells (PMID 7728769)
- 2-(2-amino-3-methoxyphenyl)-4H-1-benzopyran-4-one inhibits the reaction [Nicotine inhibits the reaction [Cisplatin results in increased apoptotic process]], in Lung, Cell Line, Tumor (PMID 19903766)
- 2-(4-morpholinyl)-8-phenyl-4H-1-benzopyran-4-one inhibits the reaction [Nicotine inhibits the reaction [[Cisplatin co-treated with Etoposide] results in increased apoptotic process]], in Nose, Epithelial Cells, Tumor Cells, Cultured (PMID 20338106)
- 2-(4-morpholinyl)-8-phenyl-4H-1-benzopyran-4-one inhibits the reaction [Nicotine inhibits the reaction [Cisplatin results in increased apoptotic process]], in Tongue, Cell Line, Tumor (PMID 17611077)
- 3-amino-6-(4-(methylsulfonyl)phenyl)-N-phenylpyrazine-2-carboxamide promotes the reaction [Cisplatin results in increased apoptotic process], in Breast, Cell Line, Tumor (PMID 37802411)
- 3-methyladenine inhibits the reaction [Cisplatin results in increased apoptotic process], in Bone and Bones, Cell Line, Tumor (PMID 37700640)
- 3-methyladenine inhibits the reaction [ginsenoside Rg3 inhibits the reaction [Cisplatin results in increased apoptotic process]], in Kidney Tubules, Cell Line (PMID 34423507)
- 4-(4-((5-(4,5-dimethyl-2-nitrophenyl)-2-furanyl)methylene)-4,5-dihydro-3-methyl-5-oxo-1H-pyrazol-1-yl)benzoic acid promotes the reaction [Cisplatin results in increased apoptotic process], in Skin, Cell Line, Tumor (PMID 23698071)
- 4,4'-Diisothiocyanostilbene-2,2'-Disulfonic Acid inhibits the reaction [Nicotine inhibits the reaction [Cisplatin results in increased apoptotic process]], in Lung, Cell Line, Tumor (PMID 18676776)
- 4-amylcinnamoylanthranilic acid inhibits the reaction [Eicosapentaenoic Acid promotes the reaction [Cisplatin results in increased apoptotic process]], in Brain, Cell Line, Tumor (PMID 35395232)
- 6-hydroxy-2,5,7,8-tetramethylchroman-2-carboxylic acid inhibits the reaction [Cisplatin results in increased apoptotic process], in Chondrocytes, Cell Line, Transformed, Mitochondria (PMID 37497868)
- acetyl-11-ketoboswellic acid promotes the reaction [Cisplatin results in increased apoptotic process], in A549 Cells (PMID 32562082)
- Acetylcysteine inhibits the reaction [Arsenic Trioxide promotes the reaction [Cisplatin results in increased apoptotic process]], in Blood, Cell Line, Tumor (PMID 29944906)
- Acetylcysteine inhibits the reaction [Arsenic Trioxide promotes the reaction [Cisplatin results in increased apoptotic process]], in K562 Cells (PMID 29944906)
- Acetylcysteine inhibits the reaction [[Cisplatin co-treated with Berberine] results in increased apoptotic process], in Lung, Cell Line, Tumor (PMID 36070022)
- Acetylcysteine inhibits the reaction [[Cisplatin co-treated with FASLG protein] results in increased apoptotic process], in Epithelium, Cell Line, Tumor (PMID 17574045)
- Acetylcysteine inhibits the reaction [Cisplatin promotes the reaction [Arsenic Trioxide results in increased apoptotic process]], in Blood, Cell Line, Tumor (PMID 29944906)
- Acetylcysteine inhibits the reaction [Cisplatin promotes the reaction [Arsenic Trioxide results in increased apoptotic process]], in K562 Cells (PMID 29944906)
- Acetylcysteine inhibits the reaction [Cisplatin results in increased apoptotic process], in Blood Cells, HL-60 Cells (PMID 10353256)
- Acetylcysteine inhibits the reaction [Cisplatin results in increased apoptotic process], in Lung, Cell Line, Tumor (PMID 15496615)
- Acetylcysteine inhibits the reaction [Cisplatin results in increased apoptotic process], in Mesangial Cells, Cells, Cultured (PMID 29962303)
- Acetylcysteine inhibits the reaction [[Pemetrexed co-treated with Cisplatin] promotes the reaction [Valproic Acid results in increased apoptotic process]], in Epithelium, Cell Line, Tumor (PMID 19351772)
- Acetylcysteine inhibits the reaction [[Pemetrexed co-treated with Cisplatin] promotes the reaction [Vorinostat results in increased apoptotic process]], in Epithelium, Cell Line, Tumor (PMID 19351772)
- Acetylcysteine inhibits the reaction [[Pemetrexed co-treated with Cisplatin] results in increased apoptotic process], in Epithelium, Cell Line, Tumor (PMID 19351772)
- Acetylcysteine inhibits the reaction [Valproic Acid promotes the reaction [[Pemetrexed co-treated with Cisplatin] results in increased apoptotic process]], in Epithelium, Cell Line, Tumor (PMID 19351772)
- Acetylcysteine inhibits the reaction [Vorinostat promotes the reaction [[Pemetrexed co-treated with Cisplatin] results in increased apoptotic process]], in Epithelium, Cell Line, Tumor (PMID 19351772)
- Alitretinoin promotes the reaction [Cisplatin results in increased apoptotic process], in Pancreas, Cell Line, Tumor (PMID 11590323)
- anacardic acid promotes the reaction [Cisplatin results in increased apoptotic process], in Jurkat Cells (PMID 18349320)
- anacardic acid promotes the reaction [Cisplatin results in increased apoptotic process], in Lung, Cell Line, Tumor (PMID 18349320)
- anacardic acid promotes the reaction [Cisplatin results in increased apoptotic process], in Myeloid Cells, Cell Line, Tumor (PMID 18349320)
- anacardic acid promotes the reaction [Cisplatin results in increased apoptotic process], in Epithelial Cells, Cell Line, Tumor (PMID 18349320)
- anacardic acid promotes the reaction [Cisplatin results in increased apoptotic process], in Prostate, Cell Line, Tumor (PMID 18349320)
- andrographolide promotes the reaction [Cisplatin results in increased apoptotic process], in Colon, Cell Line, Tumor (PMID 15904426)
- [Arsenic Trioxide co-treated with Cisplatin] affects apoptotic process, in Lung, Cell Line, Tumor (PMID 21118639)
- [Arsenic Trioxide co-treated with Cisplatin] results in increased apoptotic process, in Liver, Cell Line, Tumor (PMID 33634982)
- Arsenic Trioxide promotes the reaction [Cisplatin results in increased apoptotic process], in K562 Cells (PMID 29944906)
- Arsenic Trioxide promotes the reaction [Cisplatin results in increased apoptotic process], in Blood, Cell Line, Tumor (PMID 29944906)
- astilbin inhibits the reaction [Cisplatin results in increased apoptotic process], in HEK293 Cells (PMID 29471006)
- [[ATF3 protein affects the susceptibility to Arsenic] which affects the susceptibility to Cisplatin] which affects apoptotic process, in Lung, Epithelial Cells, Cell Line, Transformed (PMID 34364923)
- [ATP7A mutant form results in increased susceptibility to Cisplatin] which results in increased apoptotic process, in Lung, Cell Line, Tumor (PMID 22304828)
- BBC3 protein affects the reaction [Cisplatin promotes the reaction [xanthohumol results in increased apoptotic process]], in A549 Cells (PMID 35259468)
- BBC3 protein affects the reaction [Cisplatin promotes the reaction [xanthohumol results in increased apoptotic process]], in Lung, Cell Line, Tumor (PMID 35259468)
- BCL2 mutant form promotes the reaction [Cisplatin results in increased apoptotic process], in Lung, Cell Line, Tumor (PMID 10896673)
- BCL2 protein inhibits the reaction [Tretinoin promotes the reaction [Cisplatin results in increased apoptotic process]], in Ovary, Cell Line, Tumor (PMID 12012012)
- BCL2 protein mutant form inhibits the reaction [Cisplatin results in increased apoptotic process], in Lung, Cell Line, Tumor (PMID 12421819)
- benzyloxycarbonyl-isoleucyl-glutamyl-threonyl-aspartic acid fluoromethyl ketone inhibits the reaction [[Pemetrexed co-treated with Cisplatin] results in increased apoptotic process], in Epithelium, Cell Line, Tumor (PMID 19351772)
- benzyloxycarbonyl-leucyl-glutamyl-histidyl-aspartic acid fluoromethyl ketone inhibits the reaction [[Pemetrexed co-treated with Cisplatin] results in increased apoptotic process], in Epithelium, Cell Line, Tumor (PMID 19351772)
- BIRC5 protein affects the reaction [Nicotine inhibits the reaction [Cisplatin results in increased apoptotic process]], in Lung, Epithelial Cells, Cell Line, Tumor (PMID 16601104)
- BIRC5 protein affects the reaction [Nicotine inhibits the reaction [Cisplatin results in increased apoptotic process]], in Tongue, Cell Line, Tumor (PMID 17611077)
- [Bortezomib co-treated with Cisplatin] results in increased apoptotic process, in Ovary, Epithelial Cells, Tumor Cells, Cultured (PMID 19636294)
- Caffeine promotes the reaction [Cisplatin results in increased apoptotic process], in Bone and Bones, Cell Line, Tumor (PMID 19996588)
- Caffeine promotes the reaction [MYC mutant form promotes the reaction [Cisplatin results in increased apoptotic process]], in Bone and Bones, Cell Line, Tumor (PMID 19996588)
- CD40LG protein inhibits the reaction [Cisplatin results in increased apoptotic process], in Breast, Cell Line, Tumor (PMID 16545138)
- CD40LG protein inhibits the reaction [Cisplatin results in increased apoptotic process], in Blood, Cell Line, Tumor (PMID 16545138)
